# Peptide-L-methionine (R)-S-oxide
KEGG compound C15653

## Properties
Formula: C6H10N2O3SR2

## Reactions
Peptide-L-methionine + Thioredoxin disulfide + H2O <=> Peptide-L-methionine (R)-S-oxide + Thioredoxin (R07607, EC 1.8.4.12)

## Cross-references
PubChem: 17396642
ChEBI: 80004
